PdxR2 regulon
Nitrobacter winogradskyi Nb-255, RegPrecise 3

Biological process: Pyridoxine/pyridoxal homeostasis
Regulator family: GntR/MocR
Regulator locus tag: Nwi_0881
Regulog: PdxR2 - Rhizobiales
Regulator type: Transcription factor
Size: 2 genes in 1 operons
Method: comparative genomics reconstruction; positions are relative to the first gene's start codon

Regulated operons:
- PF00596-PF00701. Site: ACCGGCCTA-(14)-ACTGGCACT-(6)-TAGGCCGGT at -263 (score 14.2). Genes: PF00596 (Nwi_0882): class II aldolase/adducin; PF00701 (Nwi_0883): Dihydrodipicolinate synthase (EC 4.2.1.52).
